2-oxoglutarate decarboxylation to succinyl-CoA

Organism: Arabidopsis thaliana
Source: AraCyc PMN 17

Reaction steps:
1. 2-oxoglutarate + a [2-oxoglutarate dehydrogenase E2 protein] N6-lipoyl-L-lysine + H+ => a [2-oxoglutarate dehydrogenase E2 protein] N6-S-succinyldihydrolipoyl-L-lysine + CO2 (EC 1.2.4.2; 2OXOGLUTDECARB-RXN)
   enzyme: oxoglutarate dehydrogenase (succinyl-transferring), encoded by AT5G65750, AT3G55410
   follows step 3
2. coenzyme A + a [2-oxoglutarate dehydrogenase E2 protein] N6-S-succinyldihydrolipoyl-L-lysine => succinyl-CoA + a [2-oxoglutarate dehydrogenase E2 protein] N6-dihydrolipoyl-L-lysine (EC 2.3.1.61; RXN0-1147)
   enzyme: dihydrolipoyllysine-residue succinyltransferase, encoded by AT4G26910, AT5G55070
3. a [2-oxoglutarate dehydrogenase E2 protein] N6-dihydrolipoyl-L-lysine + NAD+ => a [2-oxoglutarate dehydrogenase E2 protein] N6-lipoyl-L-lysine + NADH + H+ (EC 1.8.1.4; RXN-7716)
   no enzyme is linked to this step in the database

Genes (8): AT5G65750, AT3G55410, AT4G26910, AT5G55070, AT4G16155, LPD1, mtLPD1, mtLPD2

Identifier: PWY-5084
Pathway class: Generation of Precursor Metabolite and Energy
References: PMID 9655933, 12411477, 11752427, 12795594

Summary:
Supporting evidence for this pathway in Arabidopsis thaliana col: This pathway is on the list of Common Viridiplantae Pathways (CVP) generated for the COMET project, which includes pathways that are thought to be present in all or most Viridiplantae species including algae. All UPP pathways are automatically imported into databases regardless of Pathologic predictions. Summary from MetaCyc: General Background 2-oxo acid dehydrogenase complexes convert 2-oxo acids to the corresponding acyl-CoA derivatives and produce NADH and CO2 in an irreversible reaction. Five members of this family are known at present, including the pyruvate dehydrogenase complex (PDHC), the 2-oxoglutarate dehydrogenase complex (OGDHC - this pathway), the branched-chain α-keto acid dehydrogenase complex (BCDHC), the glycine cleavage complex (GDHC), and the acetoin dehydrogenase complex (ADHC). They all function at strategic points in (usually aerobic) catabolic pathways and are subject to stringent control [PMID 9655933]. With the exception of GDHC, the 2-oxo acid dehydrogenase complexes share a common structure. They consist of three main components, namely a 2-oxo acid dehydrogenase (E1), a dihydrolipoamide acyltransferase (E2), and dihydrolipoamide dehydrogenase (E3). In Gram-positive bacteria and mitochondria, the E1 component is a heterodimer composed of two subunits, while in Gram-negative bacteria it is made of a single type of subunit. In all cases described so far, many copies of each subunit assemble to form the full complex. For example, the Escherichia coli pyruvate dehydrogenase comprises 24, 24, and 12 units of the E1, E2, and E3 components, respectively. The core of the complex is made of either 24 (Gram-negative bacteria) or 60 (mitochondria) E2 units, which contain the lipoyl active site in the form of lipoyllysine, as well as binding sites for the other two subunits. E1, which contains a thiamine pyrophosphate cofactor, catalyzes the binding of the 2-oxo acid to the lipoyl group of E2, which then transfers an acyl group (the nature of the acyl group depends on the particular enzyme) to coenzyme A, forming an acyl-CoA. During this transfer, the lipoyl group is reduced to dihydrolipoyl. E3 then transfers the protons to NAD, forming NADH and restoring the dihydrolipoyllysine group back to lipoyllysine. Cryoelectron microscopy of PDHC from Geobacillus stearothermophilus [PMID 12411477] and ox kidney [PMID 11752427] has revealed that the E2 inner core is surrounded by an outer shell of E1 and E3 components, with the lipoyl domains confined to the annular space between them where they must make successive journeys between the three types of active sites (E1-E3), which are physically far apart [PMID 12795594]. About This Pathway The pathway illustrated here presents the reactions catalyzed by the 2-oxoglutarate dehydrogenase complex, a key enzyme of the TCA cycle I (prokaryotic). These reactions can be summarized by the general reaction 2-oxoglutarate + coenzyme A + NAD+ => succinyl-CoA + CO2 + NADH which is the form commonly found in the TCA cycle.
